1-(2-carboxyphenylamino)-1-deoxyribulose 5-phosphate (cpd00956) in ModelSEED biochemistry

formula C12H13NO9P, charge -3, mass 347.0; SMILES O=C([O-])c1ccccc1NCC(=O)[C@H](O)[C@H](O)COP(=O)([O-])[O-]; InChIKey QKMBYNRMPRKVTO-MNOVXSKESA-K

Synonyms: 1-(2-Carboxyphenylamino)-1'-deoxy-D-ribulose 5'-phosphate; 1-(2-Carboxyphenylamino)-1-deoxy-D-ribulose 5-phosphate; 1-(2-carboxylatophenylamino)-1-deoxy-D-erythro-pent-2-ulose 5-phosphate; 1-(2-carboxyphenylamino)-1-deoxy-D-ribulose 5-phosphate; 1-(2-carboxyphenylamino)-1-deoxy-D-ribulose-5-P; 1-(2-carboxyphenylamino)-1-deoxy-D-ribulose-5-phosphate; 1-(o-carboxyphenylamino)-1'-deoxyribulose 5'-phosphate; 1-(o-carboxyphenylamino)-1-deoxyribulose-5'-P

KEGG C01302; MetaCyc CARBOXYPHENYLAMINO-DEOXYRIBULOSE-P; ChEBI 58613; BiGG 2cpr5p

Formed in:
- N-5-phosphoribosyl-anthranilate <=> 1-(2-carboxyphenylamino)-1-deoxyribulose 5-phosphate (rxn02508, EC 5.3.1.24)
- CO2 + Indoleglycerol phosphate => 1-(2-carboxyphenylamino)-1-deoxyribulose 5-phosphate (rxn30707)
Consumed in:
- H+ + 1-(2-carboxyphenylamino)-1-deoxyribulose 5-phosphate => H2O + CO2 + Indoleglycerol phosphate (rxn02507, EC 4.1.1.48)
- 2 H+ + 1-(2-carboxyphenylamino)-1-deoxyribulose 5-phosphate <=> H2O + CO2 + C'-(3-Indolyl)-glycerol 3-phosphate (rxn30035, EC 4.1.1.48)